MNXR99423: Fatty acid biosynthesis (n-C22:0)

Reaction: CO2 + Docosanoyl-ACP (n-C22:0) + 2 NADP(+) + acyl carrier protein + H2O = Eicosanoyl-ACP (n-C20:0) + carboxyacetyl-[acyl-carrier protein] + 2 NADPH
Not balanced or not checked.
Compounds:
- CO2 (MNXM13; chebi:16526), CO2, charge 0, SMILES O=C=O
- Docosanoyl-ACP (n-C22:0) (MNXM148227; biggM:behenACP)
- NADP(+) (MNXM5; chebi:58349), C21H25N7O17P3, charge -3, SMILES NC(=O)C1=CC=C[N+]([C@@H]2O[C@H](COP(=O)([O-])OP(=O)([O-])OC[C@H]3O[C@@H](N4C=NC5=C4N=CN=C5N)[C@H](OP(=O)([O-])[O-])[C@@H]3O)[C@@H](O)[C@H]2O)=C1
- acyl carrier protein (named as in the source reaction)
- H2O (WATER; mnx:WATER), H2O, charge 0, SMILES [H]O[H]
- Eicosanoyl-ACP (n-C20:0) (MNXM5733; biggM:arachACP)
- carboxyacetyl-[acyl-carrier protein] (MNXM731937; chebi:17330), C3H3O3S*, charge 0, SMILES [*]SC(=O)CC(=O)O
- NADPH (MNXM738702; chebi:57783), C21H26N7O17P3, charge -4, SMILES NC(=O)C1=CN([C@@H]2O[C@H](COP(=O)([O-])OP(=O)([O-])OC[C@H]3O[C@@H](N4C=NC5=C4N=CN=C5N)[C@H](OP(=O)([O-])[O-])[C@@H]3O)[C@@H](O)[C@H]2O)C=CC1

The same reaction in each source database:
- BiGG FASC220ACP (Fatty acid biosynthesis (n-C22:0)): Acyl carrier protein + CO2 CO2 + H2O H2O + 2 Nicotinamide adenine dinucleotide phosphate + Docosanoyl-ACP (n-C22:0) = 3 H+ + Malonyl-[acyl-carrier protein] + 2 Nicotinamide adenine dinucleotide phosphate - reduced + Eicosanoyl-ACP (n-C20:0)
